Curated lipid reactions of one Mycobacterium tuberculosis H37Rv enzyme (SwissLipids):

- malonyl-CoA + holo-[ACP] => malonyl-[ACP] + CoA [RHEA:41793]

Together, these records describe fabD (Malonyl CoA-acyl carrier protein transacylase, P9WNG5), Mycobacterium tuberculosis H37Rv.